Organism: Escherichia coli O9:H4 (strain HS)

Member: o-succinylbenzoate synthase, gene menC (EcHS_A2407), UniProt A8A2C9, EC 4.2.1.113
  (1R,6R)-6-hydroxy-2-succinyl-cyclohexa-2,4-diene-1-carboxylate = 2-succinylbenzoate + H2O [RHEA:10196]
  Cofactors: a divalent metal cation
  Evidence for the pathway: by sequence model
Member: 2-succinyl-5-enolpyruvyl-6-hydroxy-3-cyclohexene-1-carboxylate synthase, gene menD (EcHS_A2410), UniProt A8A2D2, EC 2.2.1.9
  isochorismate + 2-oxoglutarate + H(+) = 5-enolpyruvoyl-6-hydroxy-2-succinyl-cyclohex-3-ene-1-carboxylate + CO2 [RHEA:25593]
  Cofactors: Mg(2+), Mn(2+), thiamine diphosphate
  Evidence for the pathway: by sequence model
Member: 2-succinyl-6-hydroxy-2,4-cyclohexadiene-1-carboxylate synthase, gene menH (EcHS_A2409), UniProt A8A2D1, EC 4.2.99.20
  5-enolpyruvoyl-6-hydroxy-2-succinyl-cyclohex-3-ene-1-carboxylate = (1R,6R)-6-hydroxy-2-succinyl-cyclohexa-2,4-diene-1-carboxylate + pyruvate [RHEA:25597]
  Function: Catalyzes a proton abstraction reaction that results in 2,5-elimination of pyruvate from 2-succinyl-5-enolpyruvyl-6-hydroxy-3-cyclohexene-1-carboxylate (SEPHCHC) and the formation of 2-succinyl-6-hydroxy-2,4-cyclohexadiene-1-carboxylate (SHCHC).
  Evidence for the pathway: by sequence model

Sub-pathway: menaquinol from 1,4-dihydroxy-2-naphthoate
Step 2 of 2: Ubiquinone/menaquinone biosynthesis C-methyltransferase UbiE, gene ubiE (EcHS_A4057), UniProt A8A6U0, EC 2.1.1.163, 2.1.1.201
  a 2-demethylmenaquinol + S-adenosyl-L-methionine = a menaquinol + S-adenosyl-L-homocysteine + H(+) [RHEA:42640]
  a 2-methoxy-6-(all-trans-polyprenyl)benzene-1,4-diol + S-adenosyl-L-methionine = a 5-methoxy-2-methyl-3-(all-trans-polyprenyl)benzene-1,4-diol + S-adenosyl-L-homocysteine + H(+) [RHEA:28286]
  Function: Methyltransferase required for the conversion of demethylmenaquinol (DMKH2) to menaquinol (MKH2) and the conversion of 2-polyprenyl-6-methoxy-1,4-benzoquinol (DDMQH2) to 2-polyprenyl-3-methyl-6-methoxy-1,4-benzoquinol (DMQH2).
  Evidence for the pathway: by sequence model

Pathway: menaquinone biosynthesis (quinol/quinone metabolism) in Escherichia coli O9:H4 (strain HS).
